Left side:
- S-adenosyl-L-methionine [S-adenosyl-L-methionine zwitterion]: CHEBI:59789; formula C15H23N6O5S, charge 1; SMILES C[S+](CC[C@H]([NH3+])C(=O)[O-])C[C@H]1O[C@@H](n2cnc3c(N)ncnc32)[C@H](O)[C@@H]1O
Right side:
- (S)-azetidine-2-carboxylate [(S)-azetidine-2-carboxylate zwitterion]: CHEBI:231534; formula C4H7NO2, charge 0; SMILES O=C([O-])[C@@H]1CC[NH2+]1
- S-methyl-5'-thioadenosine [5'-S-methyl-5'-thioadenosine]: CHEBI:17509; formula C11H15N5O3S, charge 0; SMILES CSC[C@H]1O[C@@H](n2cnc3c(N)ncnc32)[C@H](O)[C@@H]1O
- H(+) [hydron]: CHEBI:15378; formula H, charge 1; SMILES [H+]
Reaction SMILES (left to right): C[S+](CC[C@H]([NH3+])C(=O)[O-])C[C@H]1O[C@@H](N2C=NC3=C2N=CN=C3N)[C@H](O)[C@@H]1O>>[H][C@@]1(C(=O)[O-])CC[NH2+]1.CSC[C@H]1O[C@@H](N2C=NC3=C2N=CN=C3N)[C@H](O)[C@@H]1O.[H+]
Status: approved, chemically balanced.

Literature: PMID:30540188

These participants make up RHEA:80503: S-adenosyl-L-methionine = (S)-azetidine-2-carboxylate + S-methyl-5'-thioadenosine + H(+)
